Reactions and enzymes of one metabolic pathway
- chrysanthemyl diphosphate synthase (EC 2.5.1.67): 2 dimethylallyl diphosphate = diphosphate + chrysanthemyl diphosphate
   note: natural substrates
   ids: KEGG R08948; MetaCyc 2.5.1.67-RXN; BRENDA BR48804
- no enzyme assigned: (15Z)-12-oxophyto-10,15-dienoate = (S)-pyrethrolone
   note: natural substrates
   ids: MetaCyc RXN-12677
- no enzyme assigned: (R,R)-chrysanthemyl diphosphate + H2O = (R,R)-chrysanthemol + diphosphate
   note: natural substrates
   ids: MetaCyc RXN-20921
- no enzyme assigned: (S)-pyrethrolone + (R,R)-chrysanthemoyl CoA = pyrethrin I + coenzyme A
   note: natural substrates
   ids: MetaCyc RXN-12678
-  (EC 1.1.1): (R,R)-chrysanthemol + NAD+ = (R,R)-chrysanthemal + NADH + H+
   note: natural substrates
   ids: MetaCyc RXN-20922
-  (EC 6.2.1): (R,R)-chrysanthemate + coenzyme A + ATP = (R,R)-chrysanthemoyl CoA + AMP + diphosphate
   note: natural substrates
   ids: MetaCyc RXN-12676
-  (EC 1.2.1): (R,R)-chrysanthemal + NADP+ + H2O = (R,R)-chrysanthemate + NADPH + H+
   note: natural substrates
   ids: MetaCyc RXN-20923
-  (EC 1.2.1): (R,R)-chrysanthemal + NAD+ + H2O = (R,R)-chrysanthemate + NADH + H+
   note: natural substrates
   ids: MetaCyc RXN-20923_WOP
Gene names in square brackets are Swiss-Prot proteins with that EC number.

Pathway: pyrethrin I biosynthesis (MetaCyc pathway; reactions matched in BKMS-react)